# DNA-binding protein Fis (fis, b3261, UniProt P0A6R3)

Organism: Escherichia coli K-12 MG1655
General function: transcription, DNA-templated
Specific function: Activates ribosomal RNA transcription, as well other genes. Plays a direct role in upstream activation of rRNA promoters. Binds to a recombinational enhancer sequence that is required to stimulate hin-mediated DNA inversion. Prevents initiation of DNA replication from oriC.

## Gene Ontology
Function: cytoplasmic nucleosome; DNA binding; phosphorelay response regulator activity; phosphorelay signal transduction system; regulation of transcription, DNA-templated; sequence-specific DNA binding; sequence-specific DNA binding transcription factor activity; transcription regulatory region DNA binding; transcription, DNA-templated